Type: protein
Organism: Homo sapiens

Curated causal relations that act on it:
- MUSK (Muscle, skeletal receptor tyrosine-protein kinase) up-regulates [this protein] by binding.
  Evidence (PMID 23151663; Homo sapiens): Like ror, musk has an extracellular region with homolgogy to the frizzled crd, binding of which by [this protein] stimulates a pcp-like pathway during neuromuscular development
- ERG (Transcriptional regulator ERG) increases the expression of [this protein] by transcriptional regulation (indirect).
  Evidence (PMID 21242973; Homo sapiens): ERG transcriptional networks in leukemia converge on WNT signaling targets. Specifically, [this protein] emerged as a direct target of ERG. Small interfering RNA (siRNA)-mediated knockdown of ERG confirmed downregulation of [this protein] transcripts.
- SOSTDC1 (Sclerostin domain-containing protein 1) down-regulates the activity of [this protein] (indirect).
  Evidence (PMID 22829579; Mus musculus): Our laboratory identified an almost twofold upregulation of sclerostin domain-containing 1 (Sostdc1; also referred to as WISE, USAG-1, ectodin), a dual Bmp/Wnt inhibitor, in postnatal day (P)1 pancreata from transgenic mice misexpressing hepatocyte nuclear factor (Hnf)6 in islet endocrine cells.

Regulated entity: WNT11
Identifier: O96014
Protein name: Protein Wnt-11